MUC17
Organism: Homo sapiens
Identifier: Q685J3
Protein name: Mucin-17

Regulation collected from pathway and interaction resources:
1. CDX2 (Homeobox protein CDX-2) induces transcription of MUC17 [ARACNe-GTEx, TRRUST, DoRothEA confidence D; PMID 16737958]
2. E2F4 (Transcription factor E2F4) regulates transcription of MUC17 [HTRIdb; PMID 17531812]
3. NFKB1 (Nuclear factor NF-kappa-B p105 subunit) induces transcription of MUC17 [TRRUST, DoRothEA confidence D; PMID 16737958]
4. RELA (Transcription factor p65) induces transcription of MUC17 [TRRUST, DoRothEA confidence D; PMID 16737958]

Intercellular roles and location: cell surface, ecm, extracellular, intracellular, plasma membrane, plasma membrane transmembrane, secreted, transmembrane